CLEC4E (Homo sapiens): relations recorded in Comparative Toxicogenomics Database
This database curates links between chemicals and genes. Its gene-to-gene pairs are inferred by rule, often only because both genes are linked to the same chemical, so the cited papers may not show a direct effect.

CLEC4E controls expression of AREG [PMID 26296894]; CCL4 [PMID 26296894]; CLEC5A [PMID 26296894]; CSF1 [PMID 26296894]; CXCL2 [PMID 26296894]; DCSTAMP [PMID 26296894]; IL1B [PMID 26296894]; TIMP3 [PMID 26296894]; TNF [PMID 26296894].
CLEC4E has its state changed by ABCA1 [PMID 15983222, 20655299, 22022523, 26296894]; ABCG5 [PMID 15696852, 26296894]; ABCG8 [PMID 15696852, 26296894]; AGER [PMID 20372816, 26296894]; AHR [PMID 22234961, 26296894]; APOA1 [PMID 15983222, 19797938, 23041272, 25204422, 26296894]; CAV3 [PMID 19221014, 26296894]; CETP [PMID 26296894]; CYP1A1 [PMID 22234961, 26296894]; CYP27A1 [PMID 12531903, 26296894]; CYP7A1 [PMID 26296894, 30709899]; DHCR24 [PMID 23042211, 26296894]; DHCR7 [PMID 15896653, 16446309, 26296894]; FDFT1 [PMID 17483544, 26296894]; FGF19 [PMID 26296894, 30996006]; HMGCR [PMID 23063590, 26296894]; IRS1 [PMID 10591678, 26296894]; LDLR [PMID 12477733, 16477808, 26296894]; MIR125A [PMID 26296894, 33952798]; MSR1 [PMID 20372816, 26296894]; MVK [PMID 12477733, 24073415, 26296894]; NR1H4 [PMID 26296894, 30996006]; PLD2 [PMID 16118212, 26296894]; PON1 [PMID 12615663, 16229851, 16331452, 26296894]; PPARG [PMID 12044893, 16946405, 20372816, 26296894].
CLEC4E has its state changed by SRC [PMID 26296894, 30996006]; SREBF2 [PMID 16946405, 26296894, 28057006, 33677747]; UBE2I [PMID 26296894, 33677747]; VDR [PMID 25498546, 26296894].
CLEC4E is affected by (+)-catechin [PMID 24763279]; 17beta-estradiol [PMID 22217510]; 2,2',4,4'-Tetrabromodiphenyl ether [PMID 23146750]; 2,3,7,8-tetrachlorodibenzodioxine [PMID 17101203, 26159488]; CGP 52608 [PMID 28238834]; N(alpha)-methyl-L-tryptophan [PMID 31054353]; S-(1,2-dichlorovinyl)-L-cysteine [PMID 35811015]; Tungsten carbide [PMID 18078969]; all-trans-retinoic acid [PMID 33167477]; aristolochic acid A [PMID 33212167]; benzo[a]pyrene [PMID 22316170, 27901495]; bisphenol A [PMID 31601247]; cadmium atom [PMID 35301059]; cholesterol; clionasterol [PMID 26296894]; cobalt atom [PMID 18078969]; copper(II) sulfate [PMID 19549813]; desmosterol [PMID 26296894]; endosulfan [PMID 26159488]; fulvestrant [PMID 31601247]; gold molecular entity [PMID 34973136]; lipopolysaccharide [PMID 21461237, 25890327, 35811015]; nickel atom [PMID 24768652, 25583101]; norethisterone acetate [PMID 22217510]; sulforaphane [PMID 26833863].
CLEC4E is affected by tibolone [PMID 22217510]; valproic acid [PMID 28001369]; zoledronic acid [PMID 24714768].
CLEC4E is in a complex with RORA.